# Aconitine
KEGG compound C06091

Properties
* Formula: C34H47NO11
* Exact mass: 645.3149
* Mol weight: 645.74

Reactions
* ent-Kaurene <=> Aconitine (R06195)

Pathways
* Diterpenoid biosynthesis (map00904)
* Biosynthesis of alkaloids derived from terpenoid and polyketide (map01066)

Classification
* Phytochemical compounds > Alkaloids > Alkaloids derived by amination reactions > Terpenoid alkaloids
* Natural toxins > Phytotoxins > Terpenoids > Diterpenoids

Cross-references
* CAS: 302-27-2
* PubChem: 8357
* KNApSAcK: C00001611
* NIKKAJI: J9.871J
